MNXR133090: xylan 1,4-beta-xylosidase

Reaction: 2-Naphthyl-beta-D-xylopyranoside + H2O = 2-naphthol + beta-D-xylose
Mass and charge balanced.
Compounds:
- 2-Naphthyl-beta-D-xylopyranoside (MNXM165986; sabiorkM:21022), C15H16O5, charge 0, SMILES O[C@@H]1[C@@H](O)[C@H](OC2=CC3=CC=CC=C3C=C2)OC[C@H]1O
- H2O (WATER; mnx:WATER), H2O, charge 0, SMILES [H]O[H]
- 2-naphthol (MNXM4973; chebi:10432), C10H8O, charge 0, SMILES OC1=CC=C2C=CC=CC2=C1
- beta-D-xylose (MNXM5071; chebi:28161), C5H10O5, charge 0, SMILES O[C@@H]1[C@@H](O)[C@H](O)OC[C@H]1O
EC numbers: 3.2.1.37 (xylan 1,4-beta-xylosidase)

The same reaction in each source database:
- SABIO-RK 6973: H2O + 2-Naphthyl-beta-D-xylopyranoside = beta-D-Xylose + beta-Naphthol
